EBP (3-beta-hydroxysteroid-Delta(8),Delta(7)-isomerase, Q15125), Homo sapiens

Lipid metabolism enzyme curated in SwissLipids (SLP:000001209). Curated reactions: 2.

1. 5alpha-cholest-8-en-3beta-ol => lathosterol (RHEA:15283)
2. 5alpha-cholesta-8,24-dien-3beta-ol => 5alpha-cholesta-7,24-dien-3beta-ol (RHEA:34000)